Dystrophin glycoprotein complex, CNS variant
Organism: Homo sapiens
Complex Portal accession: CPX-2453

A plasma membrane transmembrane complex that links the actin cytoskeleton to the extracellular matrix. Essential for cognition and memory involving hippocampal and forebrain function. Also plays a role in modulating synapse function at inhibitory GABAergic synapses in the cerebellum, the amygdala, and the hippocampus where it is present in the post-synapse.

Properties: In the brain, the cysteine-rich region and the C terminus of dystrophin establish the link with the DGC through binding to DAG1 beta chain and DTNB, respectively. The DAG1 beta chain binds to the extracellular DAG1 alpha chain. The composition of the sarcoglycan–sarcospan complex is not known for this tissue, but SGCE and SGCZ are detected in brain samples.

Gene Ontology: plasma membrane (GO:0005886); dystrophin-associated glycoprotein complex (GO:0016010); synaptic signaling (GO:0099536)

Components:
1. SGCE (Epsilon-sarcoglycan, UniProt O43556)
2. DTNB (Dystrobrevin beta, UniProt O60941)
3. DMD (Dystrophin, UniProt P11532-4)
4. SNTA1 (Alpha-1-syntrophin, UniProt Q13424)
5. DAG1 processed chain (Dystroglycan 1, UniProt Q14118-PRO_0000021065)
6. DAG1 processed chain (Dystroglycan 1, UniProt Q14118-PRO_0000021066)
7. SGCZ (Zeta-sarcoglycan, UniProt Q96LD1)
8. SNTG1 (Gamma-1-syntrophin, UniProt Q9NSN8)

Comment: PSI-XML 2.5 interaction id 2793
PDB structures: 1EG4
Evidence: biological system reconstruction evidence based on inference from background scientific knowledge used in manual assertion (ECO:0005547)
References: PMID 19899002, PMID 29068540